Nuclear receptor subfamily 1 group I member 2 (gene NR1I2, UniProt O75469, HMDBP02048, locus 3q12-q13.3); also called Orphan nuclear receptor PAR1, Orphan nuclear receptor PXR, Pregnane X receptor, SXR, Steroid and xenobiotic receptor

Organism: Homo sapiens
Type: enzyme
Location: Nucleus
General function: Involved in sequence-specific DNA binding transcription factor activity
Specific function: Nuclear receptor that binds and is activated by variety of endogenous and xenobiotic compounds. Transcription factor that activates the transcription of multiple genes involved in the metabolism and secretion of potentially harmful xenobiotics, drugs and endogenous compounds. Activated by the antibiotic rifampicin and various plant metabolites, such as hyperforin, guggulipid, colupulone, and isoflavones. Response to specific ligands is species-specific. Activated by naturally occurring steroids, such as pregnenolone and progesterone. Binds to a response element in the promoters of the CYP3A4 and ABCB1/MDR1 genes
Domains: Hormone_recep (PF00104), zf-C4 (PF00105)

Associated metabolites
Estradiol (PMID 17327420); alpha-Tocopherol (PMID 16603143, 16880233); Erlotinib (PMID 18839173, 19733976); 17a-Ethynylestradiol (PMID 17327420); Rifampin (PMID 16480505, 19460945); Rifaximin (PMID 20627999, 17442842); Hyperforin (PMID 17139284, 17016423); Rifampicin

Gene Ontology
Component: organelle; membrane-bounded organelle; intracellular membrane-bounded organelle; nucleus
Function: sequence-specific dna binding; ligand-dependent nuclear receptor activity; steroid hormone receptor activity; sequence-specific dna binding transcription factor activity; cation binding; signal transducer activity; transition metal ion binding; nucleic acid binding; dna binding; molecular transducer activity; zinc ion binding; binding; metal ion binding; ion binding; receptor activity
Process: biological regulation; regulation of gene expression; regulation of biological process; regulation of transcription, dna-dependent; regulation of transcription; regulation of macromolecule metabolic process; regulation of metabolic process

References
PMID 15489334, PMID 9784494, PMID 9727070, PMID 9770465, PMID 11668216, PMID 11297522, PMID 12606758, PMID 19297428, PMID 11408620, PMID 12578355, PMID 12909012, PMID 15705662, PMID 17215127, PMID 18768384, PMID 15618712